Organism: Leuconostoc mesenteroides subsp. mesenteroides ATCC 8293
Source: RegPrecise 3
Regulator type: RNA regulatory element
Size: 6 genes in 1 operons
Method: comparative genomics reconstruction; positions are relative to the first gene's start codon

Regulated operons:
- pyrB-pyrC-carA-carB-pyrF-pyrE. Element: TAAAACCTTTAATCA... at -133 (score 60.4). Genes: pyrB (LEUM_1210): Aspartate carbamoyltransferase (EC 2.1.3.2); pyrC (LEUM_1209): Dihydroorotase (EC 3.5.2.3); carA (LEUM_1208): Carbamoyl-phosphate synthase small chain (EC 6.3.5.5); carB (LEUM_1207): Carbamoyl-phosphate synthase large chain (EC 6.3.5.5); pyrF (LEUM_1206): Orotidine 5'-phosphate decarboxylase (EC 4.1.1.23); pyrE (LEUM_1205): Orotate phosphoribosyltransferase (EC 2.4.2.10).

Regulon: PyrR regulon
Biological process: Pyrimidine metabolism
Effector: PyrR
Regulator family: RF00515
Regulog: PyrR - Lactobacillaceae
